Polypeptide chain elongation in Haemophilus ducreyi (strain 35000HP / ATCC 700724)

Class: Protein biosynthesis

Member: Elongation factor P, gene efp (HD_1407), UniProt Q7VLM1
  Location: Cytoplasm
  Function: Involved in peptide bond synthesis. Alleviates ribosome stalling that occurs when 3 or more consecutive Pro residues or the sequence PPG is present in a protein, possibly by augmenting the peptidyl transferase activity of the ribosome. Modification of Lys-34 is required for alleviation.
  Evidence for the pathway: by sequence model
